Organism: Homo sapiens

Steps in order:

Step 1: EspC(54-1018) cleaves hemoglobin
E.coli serine protease EspC(54-1018) cleaves hemoglobin (HbA) subunits at unknown positions, releasing heme to extracellular space. The reaction may contribute to the utilization of heme iron by the bacterium (Stein et al., 1996; Drago-Serrano et al., 2006; reviewed in Clarke et al., 2022).
Reaction: HbA + H2O => 4 heme + Hemoglobin beta fragments + Hemoglobin alpha fragments
Location: extracellular region
Enzyme or catalyst: EspC(54-1018), serine-type endopeptidase activity (EC 3.4.21.-)
Where:
  HbA = complex of 2 Hemoglobin alpha:ferroheme b, 2 Hemoglobin beta:ferroheme b
  Hemoglobin alpha:ferroheme b = complex of heme, HBA1
  heme = ferroheme b(2-)
  Hemoglobin beta:ferroheme b = complex of heme, HBB
Evidence (PubMed): 17107418, 8932311, 35860281
Follows, from another pathway: Hbp cis-autocleaves
Followed by: step 3

Step 2: Hbp(53-1100) cleaves hemoglobin
E.coli serine protease Hbp cleaves hemoglobin (HbA) subunits at unknown positions, releasing heme and binding two molecules of it (Otto et al., 1998; Otto et al., 2002; Otto et al., 2005; reviewed in Clarke et al., 2022).
Reaction: HbA + Hbp(53-1100) + H2O => 2 heme + Hemoglobin beta fragments + Hbp(53-1100):2xheme + Hemoglobin alpha fragments
Location: extracellular region
Enzyme or catalyst: Hbp(53-1100), serine-type endopeptidase activity (EC 3.4.21.-)
Where:
  Hbp(53-1100):2xheme = complex of 2 heme, Hbp(53-1100)
Evidence (PubMed): 9743528, 15728184, 35860281, 11748157
Follows, from another pathway: Hbp cis-autocleaves
Followed by: step 3

Step 3: ChuA imports heme to periplasm
The ChuA receptor of pathogenic E.coli (UPEC) imports heme to the periplasm. It belongs to the TonB-dependent receptors. Needed energy probably comes from the TonB:ExbB:ExbD receptor energizer residing in the inner membrane, which uses the proton-motive force in an antiport mechanism (Torres & Payne, 1997; Torres et al., 2001; Koh et al. 2015; reviewed in Brewitz et al., 2016). In E.coli O6:H1 (UPEC) the Hma receptor has the role of ChuA (Hagan & Mobley, 2009; reviewed in Brewitz et al., 2016).
Reaction: heme [extracellular region] + H+ [periplasmic space] => heme [periplasmic space] + H+ [cytosol]
Enzyme or catalyst: ChuA:TonB:ExbB:ExbD [cell outer membrane], heme transmembrane transporter activity (active unit: chuA)
Where:
  ChuA:TonB:ExbB:ExbD = complex of chuA, TonB:ExbB:ExbD
  TonB:ExbB:ExbD = complex of TonB, ExbB, ExbD
Evidence (PubMed): 11553558, 28012743, 9157252, 25824627, 19019144
Followed by: step 4

Step 4: PBP binds heme
E.coli periplasmic binding proteins (PBP) bind heme. Two PBPs are known: Dipeptide-binding protein DppA and Periplasmic murein peptide-binding protein MppA. Deletion of both dppA and mppA inhibits cytosolic heme import in E.coli (Létoffé et al., 2006; reviewed in Li et al., 2024).
Reaction: PBP + heme => PBP:heme
Location: periplasmic space
Where:
  PBP = any of dppA, mppA
  PBP:heme = complex of PBP, heme
Evidence (PubMed): 16905647, 39359680
Followed by: step 5

Step 5: DppBCDF transports heme to cytosol
Inner E.coli cell membrane located ABC transporter Dipeptide transport system permease (DppBCDF) uses one ATP molecule to import heme from the periplasm to the cytosol. It depends on the heme being presented by a periplasmic binding protein (PBP) like DppA or MppA (Létoffé et al., 2006).
Reaction: ATP [cytosol] + PBP:heme [periplasmic space] => ADP [cytosol] + PBP [periplasmic space] + Pi [cytosol] + heme b [cytosol]
Enzyme or catalyst: DppBCDF [plasma membrane], heme transmembrane transporter activity
Where:
  DppBCDF = complex of dppB, dppC, dppD, dppF
Evidence (PubMed): 16905647

Participating genes (2): HBA1, HBB
Escherichia coli O127:H6 str. E2348/69 genes: espC
Escherichia coli genes: chuA, hbp
Escherichia coli K-12 genes: dppA, dppB, dppC, dppD, dppF, exbB, exbD, mppA, tonB

Name of the pathway: Heme assimilation
Reactome R-HSA-9927020; GO: iron acquisition from host (GO:0044847)

Part of: Metal ion assimilation from the host

The ability to use iron derived from heme compounds represents an alternative iron uptake mechanism for enterobacteria growing in an iron-limited environment (Law et al., 1992; reviewed in Caza & Kronstadt, 2013). Extracellular serine proteases of SPATE type (EspC, Hbp) cleave host hemoglobin, releasing free heme, which is imported by TonB-dependent receptors; binding of heme to a binding protein in the periplasm then enables cytosolic import by the ABC transporter DppBCDF (reviewed in Wandersman & Delepelaire, 2012; Brewitz et al., 2016; Li et al., 2024).
Evidence (PubMed): 28012743, 1385631, 22715905, 39359680, 24312900